Organism: Homo sapiens

Regulation collected from pathway and interaction resources:
- AR (Androgen receptor) regulates transcription of [this gene product] [HTRIdb; PMID 20610535]
- Binding partners, no direction known: CDC42EP2 [HuRI, IntAct; PMID 31413325, 32296183]; ZYX [HuRI, IntAct; PMID 31413325, 32296183]

Intercellular roles and location: intracellular, intracellular intercellular related

Target: CASS4
Identifier: Q9NQ75
Protein name: Cas scaffolding protein family member 4